GSK3
Homo sapiens, iPTMnet

Substrates (phosphorylation sites) (10):
- BCAM (basal cell adhesion molecule (Lutheran blood group)): S596 (UniProt); PMID 15975931
- BCL3 (BCL3 transcription coactivator): S402 (UniProt); S406 (UniProt); PMID 15469820
- CCNE1 (cyclin E1): T395 (UniProt); PMID 14536078
- DPYSL3 (dihydropyrimidinase like 3): S518 (UniProt); T509 (UniProt); T514 (UniProt); PMID 16611631
- H1-5 (H1.5 linker histone, cluster member): T11 (UniProt); PMID 16377619
- KAT5 (lysine acetyltransferase 5): S86 (UniProt); PMID 12468530
- MITF (melanocyte inducing transcription factor): S405 (UniProt); PMID 10587587
- MYC (MYC proto-oncogene, bHLH transcription factor): S77 (UniProt); T73 (UniProt); PMID 15103331
- SMAD3 (SMAD family member 3): S204 (UniProt); PMID 15241418
- ZCCHC8 (zinc finger CCHC-type containing 8): T492 (UniProt); PMID 16263084
